# L13_leader regulon

Organism: Staphylococcus haemolyticus JCSC1435
Source: RegPrecise 3
Regulator type: RNA regulatory element
Size: 2 genes in 1 operons
Method: comparative genomics reconstruction; positions are relative to the first gene's start codon

Regulated operons:
Operon rplM-rpsI
  Element: GTATTGTTTTATATC... at -209 (score 51.6)
  rplM (SH0835): LSU ribosomal protein L13p (L13Ae)
  rpsI (SH0836): SSU ribosomal protein S9p (S16e)

Biological process: Ribosome biogenesis
Regulator family: RF00555
Regulog: L13_leader - Staphylococcaceae
